jinfukang (part 4 of 14)
Homo sapiens, Comparative Toxicogenomics Database, MeSH C544151

- [Cisplatin co-treated with jinfukang] results in decreased expression of CDC20 mRNA (PMID 27392435)
- [Cisplatin co-treated with jinfukang] results in decreased expression of CDC25A mRNA (PMID 27392435)
- Cisplatin promotes the reaction [jinfukang results in decreased expression of CDC26 mRNA] (PMID 27392435)
- jinfukang promotes the reaction [Cisplatin results in decreased expression of CDC26 mRNA] (PMID 27392435)
- [Cisplatin co-treated with jinfukang] results in increased expression of CDC42BPG mRNA (PMID 27392435)
- [Cisplatin co-treated with jinfukang] results in decreased expression of CDC42EP1 mRNA (PMID 27392435)
- [Cisplatin co-treated with jinfukang] results in decreased expression of CDC73 mRNA (PMID 27392435)
- [Cisplatin co-treated with jinfukang] results in increased expression of CDCA7 mRNA (PMID 27392435)
- Cisplatin promotes the reaction [jinfukang results in increased expression of CDH1 mRNA] (PMID 27392435)
- jinfukang promotes the reaction [Cisplatin results in increased expression of CDH1 mRNA] (PMID 27392435)
- [Cisplatin co-treated with jinfukang] results in increased expression of CDH17 mRNA (PMID 27392435)
- [Cisplatin co-treated with jinfukang] results in decreased expression of CDH2 mRNA (PMID 27392435)
- [Cisplatin co-treated with jinfukang] results in increased expression of CDH24 mRNA (PMID 27392435)
- Cisplatin promotes the reaction [jinfukang results in decreased expression of CDH4 mRNA] (PMID 27392435)
- jinfukang promotes the reaction [Cisplatin results in decreased expression of CDH4 mRNA] (PMID 27392435)
- [Cisplatin co-treated with jinfukang] results in increased expression of CDIP1 mRNA (PMID 27392435)
- [Cisplatin co-treated with jinfukang] results in decreased expression of CDK14 mRNA (PMID 27392435)
- [Cisplatin co-treated with jinfukang] results in increased expression of CDK18 mRNA (PMID 27392435)
- [Cisplatin co-treated with jinfukang] results in increased expression of CDK5 mRNA (PMID 27392435)
- [Cisplatin co-treated with jinfukang] results in increased expression of CDK5RAP3 mRNA (PMID 27392435)
- [Cisplatin co-treated with jinfukang] results in decreased expression of CDK6 mRNA (PMID 27392435)
- [Cisplatin co-treated with jinfukang] results in decreased expression of CDKAL1 mRNA (PMID 27392435)
- [Cisplatin co-treated with jinfukang] results in decreased expression of CDKL3 mRNA (PMID 27392435)
- Cisplatin promotes the reaction [jinfukang results in decreased expression of CDKN2AIP mRNA] (PMID 27392435)
- jinfukang promotes the reaction [Cisplatin results in decreased expression of CDKN2AIP mRNA] (PMID 27392435)
- [Cisplatin co-treated with jinfukang] results in increased expression of CDNF mRNA (PMID 27392435)
- [Cisplatin co-treated with jinfukang] results in increased expression of CDT1 mRNA (PMID 27392435)
- [Cisplatin co-treated with jinfukang] results in decreased expression of CDV3 mRNA (PMID 27392435)
- [Cisplatin co-treated with jinfukang] results in increased expression of CEACAM1 mRNA (PMID 27392435)
- [Cisplatin co-treated with jinfukang] results in decreased expression of CEACAM16 mRNA (PMID 27392435)
- [Cisplatin co-treated with jinfukang] results in decreased expression of CEACAM19 mRNA (PMID 27392435)
- [Cisplatin co-treated with jinfukang] results in increased expression of CEBPA-DT mRNA (PMID 27392435)
- [Cisplatin co-treated with jinfukang] results in increased expression of CEBPZOS mRNA (PMID 27392435)
- [Cisplatin co-treated with jinfukang] results in decreased expression of CELF6 mRNA (PMID 27392435)
- [Cisplatin co-treated with jinfukang] results in decreased expression of CELSR3 mRNA (PMID 27392435)
- [Cisplatin co-treated with jinfukang] results in increased expression of CEMP1 mRNA (PMID 27392435)
- [Cisplatin co-treated with jinfukang] results in decreased expression of CENPA mRNA (PMID 27392435)
- [Cisplatin co-treated with jinfukang] results in decreased expression of CENPC1 mRNA (PMID 27392435)
- [Cisplatin co-treated with jinfukang] results in decreased expression of CENPF mRNA (PMID 27392435)
- [Cisplatin co-treated with jinfukang] results in increased expression of CENPS mRNA (PMID 27392435)
- [Cisplatin co-treated with jinfukang] results in increased expression of CENPW mRNA (PMID 27392435)
- [Cisplatin co-treated with jinfukang] results in decreased expression of CEP112 mRNA (PMID 27392435)
- [Cisplatin co-treated with jinfukang] results in increased expression of CEP131 mRNA (PMID 27392435)
- [Cisplatin co-treated with jinfukang] results in decreased expression of CEP135 mRNA (PMID 27392435)
- [Cisplatin co-treated with jinfukang] results in increased expression of CEP170B mRNA (PMID 27392435)
- [Cisplatin co-treated with jinfukang] results in decreased expression of CEP295NL mRNA (PMID 27392435)
- [Cisplatin co-treated with jinfukang] results in increased expression of CEP76 mRNA (PMID 27392435)
- [Cisplatin co-treated with jinfukang] results in increased expression of CERS1 mRNA (PMID 27392435)
- [Cisplatin co-treated with jinfukang] results in increased expression of CES2 mRNA (PMID 27392435)
- [Cisplatin co-treated with jinfukang] results in increased expression of CFAP107 mRNA (PMID 27392435)
- [Cisplatin co-treated with jinfukang] results in decreased expression of CFAP119 mRNA (PMID 27392435)
- [Cisplatin co-treated with jinfukang] results in increased expression of CFAP144 mRNA (PMID 27392435)
- [Cisplatin co-treated with jinfukang] results in increased expression of CFAP251 mRNA (PMID 27392435)
- [Cisplatin co-treated with jinfukang] results in increased expression of CFAP44 mRNA (PMID 27392435)
- [Cisplatin co-treated with jinfukang] results in increased expression of CFAP68 mRNA (PMID 27392435)
- [Cisplatin co-treated with jinfukang] results in decreased expression of CFAP69 mRNA (PMID 27392435)
- [Cisplatin co-treated with jinfukang] results in increased expression of CFAP74 mRNA (PMID 27392435)
- [Cisplatin co-treated with jinfukang] results in increased expression of CFAP96 mRNA (PMID 27392435)
- [Cisplatin co-treated with jinfukang] results in increased expression of CFD mRNA (PMID 27392435)
- [Cisplatin co-treated with jinfukang] results in increased expression of CFH mRNA (PMID 27392435)
- [Cisplatin co-treated with jinfukang] results in increased expression of CFHR3 mRNA (PMID 27392435)
- [Cisplatin co-treated with jinfukang] results in decreased expression of CFP mRNA (PMID 27392435)
- [Cisplatin co-treated with jinfukang] results in increased expression of CGB7 mRNA (PMID 27392435)
- [Cisplatin co-treated with jinfukang] results in decreased expression of CGB8 mRNA (PMID 27392435)
- [Cisplatin co-treated with jinfukang] results in decreased expression of CGN mRNA (PMID 27392435)
- [Cisplatin co-treated with jinfukang] results in increased expression of CGREF1 mRNA (PMID 27392435)
- [Cisplatin co-treated with jinfukang] results in increased expression of CHAC1 mRNA (PMID 27392435)
- [Cisplatin co-treated with jinfukang] results in decreased expression of CHAC2 mRNA (PMID 27392435)
- [Cisplatin co-treated with jinfukang] results in decreased expression of CHASERR mRNA (PMID 27392435)
- [Cisplatin co-treated with jinfukang] results in increased expression of CHCHD10 mRNA (PMID 27392435)
- [Cisplatin co-treated with jinfukang] results in decreased expression of CHCHD6 mRNA (PMID 27392435)
- [Cisplatin co-treated with jinfukang] results in decreased expression of CHD7 mRNA (PMID 27392435)
- [Cisplatin co-treated with jinfukang] results in decreased expression of CHIC2 mRNA (PMID 27392435)
- [Cisplatin co-treated with jinfukang] results in decreased expression of CHKB-CPT1B mRNA (PMID 27392435)
- [Cisplatin co-treated with jinfukang] results in increased expression of CHKB-DT mRNA (PMID 27392435)
- [Cisplatin co-treated with jinfukang] results in decreased expression of CHN1 mRNA (PMID 27392435)
- [Cisplatin co-treated with jinfukang] results in decreased expression of CHRAC1 mRNA (PMID 27392435)
- [Cisplatin co-treated with jinfukang] results in decreased expression of CHRNA10 mRNA (PMID 27392435)
- [Cisplatin co-treated with jinfukang] results in increased expression of CHRNE mRNA (PMID 27392435)
- [Cisplatin co-treated with jinfukang] results in increased expression of CHST1 mRNA (PMID 27392435)
- [Cisplatin co-treated with jinfukang] results in increased expression of CHST12 mRNA (PMID 27392435)
- [Cisplatin co-treated with jinfukang] results in increased expression of CHST14 mRNA (PMID 27392435)
- [Cisplatin co-treated with jinfukang] results in decreased expression of CHTOP mRNA (PMID 27392435)
- [Cisplatin co-treated with jinfukang] results in increased expression of CIDEC mRNA (PMID 27392435)
- [Cisplatin co-treated with jinfukang] results in decreased expression of CIDECP1 mRNA (PMID 27392435)
- [Cisplatin co-treated with jinfukang] results in decreased expression of CILP2 mRNA (PMID 27392435)
- [Cisplatin co-treated with jinfukang] results in increased expression of CIMAP1C mRNA (PMID 27392435)
- [Cisplatin co-treated with jinfukang] results in decreased expression of CIRSR mRNA (PMID 27392435)
- [Cisplatin co-treated with jinfukang] results in increased expression of CITED1 mRNA (PMID 27392435)
- [Cisplatin co-treated with jinfukang] results in decreased expression of CITED4 mRNA (PMID 27392435)
- [Cisplatin co-treated with jinfukang] results in increased expression of CKB mRNA (PMID 27392435)
- [Cisplatin co-treated with jinfukang] results in decreased expression of CKS2 mRNA (PMID 27392435)
- [Cisplatin co-treated with jinfukang] results in increased expression of CLCA2 mRNA (PMID 27392435)
- [Cisplatin co-treated with jinfukang] results in decreased expression of CLCN4 mRNA (PMID 27392435)
- [Cisplatin co-treated with jinfukang] results in increased expression of CLCN7 mRNA (PMID 27392435)
- [Cisplatin co-treated with jinfukang] results in decreased expression of CLDN1 mRNA (PMID 27392435)
- [Cisplatin co-treated with jinfukang] results in decreased expression of CLDN22 mRNA (PMID 27392435)
- [Cisplatin co-treated with jinfukang] results in decreased expression of CLDN6 mRNA (PMID 27392435)
- [Cisplatin co-treated with jinfukang] results in increased expression of CLDN7 mRNA (PMID 27392435)
- [Cisplatin co-treated with jinfukang] results in decreased expression of CLDN9 mRNA (PMID 27392435)
- [Cisplatin co-treated with jinfukang] results in increased expression of CLEC11A mRNA (PMID 27392435)
- [Cisplatin co-treated with jinfukang] results in decreased expression of CLIC4 mRNA (PMID 27392435)
- [Cisplatin co-treated with jinfukang] results in decreased expression of CLK1 mRNA (PMID 27392435)
- [Cisplatin co-treated with jinfukang] results in decreased expression of CLK4 mRNA (PMID 27392435)
- [Cisplatin co-treated with jinfukang] results in increased expression of CLMN mRNA (PMID 27392435)
- [Cisplatin co-treated with jinfukang] results in increased expression of CLN3 mRNA (PMID 27392435)
- [Cisplatin co-treated with jinfukang] results in increased expression of CLP1 mRNA (PMID 27392435)
- [Cisplatin co-treated with jinfukang] results in increased expression of CLTRN mRNA (PMID 27392435)
- Cisplatin promotes the reaction [jinfukang results in increased expression of CLU mRNA] (PMID 27392435)
- jinfukang promotes the reaction [Cisplatin results in increased expression of CLU mRNA] (PMID 27392435)
- [Cisplatin co-treated with jinfukang] results in increased expression of CMBL mRNA (PMID 27392435)
- [Cisplatin co-treated with jinfukang] results in decreased expression of CMSS1 mRNA (PMID 27392435)
- [Cisplatin co-treated with jinfukang] results in increased expression of CMTM7 mRNA (PMID 27392435)
- [Cisplatin co-treated with jinfukang] results in increased expression of CNFN mRNA (PMID 27392435)
- [Cisplatin co-treated with jinfukang] results in decreased expression of CNKSR1 mRNA (PMID 27392435)
- [Cisplatin co-treated with jinfukang] results in decreased expression of CNKSR2 mRNA (PMID 27392435)
- [Cisplatin co-treated with jinfukang] results in decreased expression of CNKSR3 mRNA (PMID 27392435)
- [Cisplatin co-treated with jinfukang] results in increased expression of CNPY4 mRNA (PMID 27392435)
- [Cisplatin co-treated with jinfukang] results in decreased expression of CNR1 mRNA (PMID 27392435)
- [Cisplatin co-treated with jinfukang] results in decreased expression of CNTLN mRNA (PMID 27392435)
- [Cisplatin co-treated with jinfukang] results in decreased expression of CNTRL mRNA (PMID 27392435)
- [Cisplatin co-treated with jinfukang] results in increased expression of COA5 mRNA (PMID 27392435)
- [Cisplatin co-treated with jinfukang] results in decreased expression of COBL mRNA (PMID 27392435)
- [Cisplatin co-treated with jinfukang] results in decreased expression of COL12A1 mRNA (PMID 27392435)
- [Cisplatin co-treated with jinfukang] results in increased expression of COL17A1 mRNA (PMID 27392435)
- [Cisplatin co-treated with jinfukang] results in decreased expression of COL1A1 mRNA (PMID 27392435)
- [Cisplatin co-treated with jinfukang] results in decreased expression of COL4A1 mRNA (PMID 27392435)
- [Cisplatin co-treated with jinfukang] results in decreased expression of COL4A2 mRNA (PMID 27392435)
- [Cisplatin co-treated with jinfukang] results in decreased expression of COL4A3 mRNA (PMID 27392435)
- [Cisplatin co-treated with jinfukang] results in decreased expression of COL5A1 mRNA (PMID 27392435)
- [Cisplatin co-treated with jinfukang] results in decreased expression of COL5A3 mRNA (PMID 27392435)
- [Cisplatin co-treated with jinfukang] results in increased expression of COL6A1 mRNA (PMID 27392435)
- [Cisplatin co-treated with jinfukang] results in increased expression of COL9A2 mRNA (PMID 27392435)
- [Cisplatin co-treated with jinfukang] results in decreased expression of COLQ mRNA (PMID 27392435)
- [Cisplatin co-treated with jinfukang] results in decreased expression of COMMD10 mRNA (PMID 27392435)
- [Cisplatin co-treated with jinfukang] results in increased expression of COMMD3-BMI1 mRNA (PMID 27392435)
- [Cisplatin co-treated with jinfukang] results in increased expression of COMTD1 mRNA (PMID 27392435)
- [Cisplatin co-treated with jinfukang] results in increased expression of COPS7A mRNA (PMID 27392435)
- [Cisplatin co-treated with jinfukang] results in increased expression of COQ10A mRNA (PMID 27392435)
- [Cisplatin co-treated with jinfukang] results in increased expression of COQ6 mRNA (PMID 27392435)
- [Cisplatin co-treated with jinfukang] results in increased expression of COQ8A mRNA (PMID 27392435)
- [Cisplatin co-treated with jinfukang] results in increased expression of CORO1B mRNA (PMID 27392435)
- [Cisplatin co-treated with jinfukang] results in decreased expression of CORO1C mRNA (PMID 27392435)
- [Cisplatin co-treated with jinfukang] results in increased expression of CORO2A mRNA (PMID 27392435)
- [Cisplatin co-treated with jinfukang] results in decreased expression of CORO2B mRNA (PMID 27392435)
- [Cisplatin co-treated with jinfukang] results in increased expression of CORO6 mRNA (PMID 27392435)
- [Cisplatin co-treated with jinfukang] results in decreased expression of COTL1 mRNA (PMID 27392435)
- [Cisplatin co-treated with jinfukang] results in increased expression of COX7A1 mRNA (PMID 27392435)
- [Cisplatin co-treated with jinfukang] results in decreased expression of COXFA4L3 mRNA (PMID 27392435)
- [Cisplatin co-treated with jinfukang] results in increased expression of CP mRNA (PMID 27392435)
- [Cisplatin co-treated with jinfukang] results in increased expression of CPA4 mRNA (PMID 27392435)
- [Cisplatin co-treated with jinfukang] results in increased expression of CPE mRNA (PMID 27392435)
- [Cisplatin co-treated with jinfukang] results in decreased expression of CPEB3 mRNA (PMID 27392435)
- [Cisplatin co-treated with jinfukang] results in decreased expression of CPEB4 mRNA (PMID 27392435)
- [Cisplatin co-treated with jinfukang] results in increased expression of CPLANE2 mRNA (PMID 27392435)
- [Cisplatin co-treated with jinfukang] results in increased expression of CPM mRNA (PMID 27392435)
- [Cisplatin co-treated with jinfukang] results in decreased expression of CPNE4 mRNA (PMID 27392435)
- [Cisplatin co-treated with jinfukang] results in increased expression of CPOX mRNA (PMID 27392435)
- [Cisplatin co-treated with jinfukang] results in decreased expression of CPQ mRNA (PMID 27392435)
- [Cisplatin co-treated with jinfukang] results in decreased expression of CPS1 mRNA (PMID 27392435)
- [Cisplatin co-treated with jinfukang] results in increased expression of CPSF4 mRNA (PMID 27392435)
- [Cisplatin co-treated with jinfukang] results in increased expression of CPSF4L mRNA (PMID 27392435)
- [Cisplatin co-treated with jinfukang] results in increased expression of CPVL mRNA (PMID 27392435)
- [Cisplatin co-treated with jinfukang] results in increased expression of CRACR2B mRNA (PMID 27392435)
- [Cisplatin co-treated with jinfukang] results in decreased expression of CRCP mRNA (PMID 27392435)
- [Cisplatin co-treated with jinfukang] results in decreased expression of CREB1 mRNA (PMID 27392435)
- [Cisplatin co-treated with jinfukang] results in decreased expression of CREB3L1 mRNA (PMID 27392435)
- [Cisplatin co-treated with jinfukang] results in decreased expression of CREB5 mRNA (PMID 27392435)
- [Cisplatin co-treated with jinfukang] results in decreased expression of CREBBP mRNA (PMID 27392435)
- [Cisplatin co-treated with jinfukang] results in decreased expression of CRIM1 mRNA (PMID 27392435)
- [Cisplatin co-treated with jinfukang] results in increased expression of CRIP1 mRNA (PMID 27392435)
- [Cisplatin co-treated with jinfukang] results in increased expression of CRIP2 mRNA (PMID 27392435)
- [Cisplatin co-treated with jinfukang] results in increased expression of CRIP3 mRNA (PMID 27392435)
- [Cisplatin co-treated with jinfukang] results in increased expression of CRISPLD2 mRNA (PMID 27392435)
- [Cisplatin co-treated with jinfukang] results in increased expression of CRLF1 mRNA (PMID 27392435)
- [Cisplatin co-treated with jinfukang] results in increased expression of CROCC mRNA (PMID 27392435)
- [Cisplatin co-treated with jinfukang] results in increased expression of CROCCP3 mRNA (PMID 27392435)
- [Cisplatin co-treated with jinfukang] results in increased expression of CROT mRNA (PMID 27392435)
- [Cisplatin co-treated with jinfukang] results in increased expression of CRTAP mRNA (PMID 27392435)
- [Cisplatin co-treated with jinfukang] results in decreased expression of CRY1 mRNA (PMID 27392435)
- [Cisplatin co-treated with jinfukang] results in increased expression of CRYAB mRNA (PMID 27392435)
- [Cisplatin co-treated with jinfukang] results in decreased expression of CRYBG1 mRNA (PMID 27392435)
- [Cisplatin co-treated with jinfukang] results in increased expression of CSDC2 mRNA (PMID 27392435)
- [Cisplatin co-treated with jinfukang] results in decreased expression of CSGALNACT1 mRNA (PMID 27392435)
- [Cisplatin co-treated with jinfukang] results in decreased expression of CSGALNACT2 mRNA (PMID 27392435)
- [Cisplatin co-treated with jinfukang] results in increased expression of CSKMT mRNA (PMID 27392435)
- [Cisplatin co-treated with jinfukang] results in increased expression of CSNK1G2-AS1 mRNA (PMID 27392435)
- [Cisplatin co-treated with jinfukang] results in decreased expression of CSPP1 mRNA (PMID 27392435)
- [Cisplatin co-treated with jinfukang] results in decreased expression of CSRNP1 mRNA (PMID 27392435)
- [Cisplatin co-treated with jinfukang] results in decreased expression of CSRP1 mRNA (PMID 27392435)
- [Cisplatin co-treated with jinfukang] results in increased expression of CST3 mRNA (PMID 27392435)
- [Cisplatin co-treated with jinfukang] results in increased expression of CSTA mRNA (PMID 27392435)
- [Cisplatin co-treated with jinfukang] results in increased expression of CTDSPL mRNA (PMID 27392435)
- [Cisplatin co-treated with jinfukang] results in decreased expression of CTDSPL2 mRNA (PMID 27392435)
- [Cisplatin co-treated with jinfukang] results in decreased expression of CTIF mRNA (PMID 27392435)
- [Cisplatin co-treated with jinfukang] results in decreased expression of CTNNAL1 mRNA (PMID 27392435)
- [Cisplatin co-treated with jinfukang] results in increased expression of CTNNBIP1 mRNA (PMID 27392435)
- [Cisplatin co-treated with jinfukang] results in increased expression of CTSA mRNA (PMID 27392435)
- [Cisplatin co-treated with jinfukang] results in decreased expression of CTSC mRNA (PMID 27392435)
- [Cisplatin co-treated with jinfukang] results in increased expression of CTSD mRNA (PMID 27392435)
- [Cisplatin co-treated with jinfukang] results in increased expression of CTSF mRNA (PMID 27392435)
- [Cisplatin co-treated with jinfukang] results in increased expression of CTSH mRNA (PMID 27392435)
- [Cisplatin co-treated with jinfukang] results in increased expression of CTSV mRNA (PMID 27392435)
- [Cisplatin co-treated with jinfukang] results in increased expression of CTTN mRNA (PMID 27392435)
- [Cisplatin co-treated with jinfukang] results in decreased expression of CTTNBP2 mRNA (PMID 27392435)
- [Cisplatin co-treated with jinfukang] results in increased expression of CUEDC2 mRNA (PMID 27392435)
- [Cisplatin co-treated with jinfukang] results in increased expression of CUL7 mRNA (PMID 27392435)
- [Cisplatin co-treated with jinfukang] results in increased expression of CUL9 mRNA (PMID 27392435)
- [Cisplatin co-treated with jinfukang] results in increased expression of CUTALP mRNA (PMID 27392435)
- [Cisplatin co-treated with jinfukang] results in increased expression of CUTC mRNA (PMID 27392435)
- [Cisplatin co-treated with jinfukang] results in decreased expression of CWC22 mRNA (PMID 27392435)
- [Cisplatin co-treated with jinfukang] results in decreased expression of CWC27 mRNA (PMID 27392435)
- [Cisplatin co-treated with jinfukang] results in decreased expression of CXCL2 mRNA (PMID 27392435)
- Cisplatin promotes the reaction [jinfukang results in decreased expression of CXCL5 mRNA] (PMID 27392435)
- jinfukang promotes the reaction [Cisplatin results in decreased expression of CXCL5 mRNA] (PMID 27392435)
- [Cisplatin co-treated with jinfukang] results in decreased expression of CXCL8 mRNA (PMID 27392435)
- [Cisplatin co-treated with jinfukang] results in decreased expression of CXCR7 mRNA (PMID 27392435)
- [Cisplatin co-treated with jinfukang] results in increased expression of CXXC5 mRNA (PMID 27392435)
- [Cisplatin co-treated with jinfukang] results in increased expression of CYB5RL mRNA (PMID 27392435)
- [Cisplatin co-treated with jinfukang] results in increased expression of CYBASC3 mRNA (PMID 27392435)
- [Cisplatin co-treated with jinfukang] results in increased expression of CYBC1 mRNA (PMID 27392435)
- [Cisplatin co-treated with jinfukang] results in increased expression of CYBRD1 mRNA (PMID 27392435)
- [Cisplatin co-treated with jinfukang] results in increased expression of CYGB mRNA (PMID 27392435)
- [Cisplatin co-treated with jinfukang] results in decreased expression of CYLD mRNA (PMID 27392435)
- [Cisplatin co-treated with jinfukang] results in increased expression of CYP1B1 mRNA (PMID 27392435)
- [Cisplatin co-treated with jinfukang] results in decreased expression of CYP26B1 mRNA (PMID 27392435)
- Cisplatin promotes the reaction [jinfukang results in decreased expression of CYP27B1 mRNA] (PMID 27392435)
- jinfukang promotes the reaction [Cisplatin results in decreased expression of CYP27B1 mRNA] (PMID 27392435)
- [Cisplatin co-treated with jinfukang] results in increased expression of CYP2S1 mRNA (PMID 27392435)
- [Cisplatin co-treated with jinfukang] results in increased expression of CYP3A5 mRNA (PMID 27392435)
- [Cisplatin co-treated with jinfukang] results in increased expression of CYP4F11 mRNA (PMID 27392435)
- [Cisplatin co-treated with jinfukang] results in increased expression of CYP4F12 mRNA (PMID 27392435)
- [Cisplatin co-treated with jinfukang] results in increased expression of CYP4F2 mRNA (PMID 27392435)
- [Cisplatin co-treated with jinfukang] results in increased expression of CYP4F29P mRNA (PMID 27392435)
- [Cisplatin co-treated with jinfukang] results in increased expression of CYP4F3 mRNA (PMID 27392435)
- [Cisplatin co-treated with jinfukang] results in increased expression of CYSRT1 mRNA (PMID 27392435)
- [Cisplatin co-treated with jinfukang] results in decreased expression of CYTH1 mRNA (PMID 27392435)
- [Cisplatin co-treated with jinfukang] results in increased expression of CYTH2 mRNA (PMID 27392435)
- [Cisplatin co-treated with jinfukang] results in decreased expression of CYTOR mRNA (PMID 27392435)
- [Cisplatin co-treated with jinfukang] results in increased expression of D2HGDH mRNA (PMID 27392435)
- [Cisplatin co-treated with jinfukang] results in decreased expression of DAAM1 mRNA (PMID 27392435)
- [Cisplatin co-treated with jinfukang] results in increased expression of DAB2IP mRNA (PMID 27392435)
- [Cisplatin co-treated with jinfukang] results in decreased expression of DACT1 mRNA (PMID 27392435)
- [Cisplatin co-treated with jinfukang] results in decreased expression of DAGLB mRNA (PMID 27392435)
- [Cisplatin co-treated with jinfukang] results in increased expression of DALRD3 mRNA (PMID 27392435)
- [Cisplatin co-treated with jinfukang] results in decreased expression of DAPK2 mRNA (PMID 27392435)
- [Cisplatin co-treated with jinfukang] results in increased expression of DBI mRNA (PMID 27392435)
- [Cisplatin co-treated with jinfukang] results in increased expression of DBNDD1 mRNA (PMID 27392435)
- [Cisplatin co-treated with jinfukang] results in increased expression of DCAKD mRNA (PMID 27392435)
- [Cisplatin co-treated with jinfukang] results in decreased expression of DCBLD1 mRNA (PMID 27392435)
- [Cisplatin co-treated with jinfukang] results in decreased expression of DCBLD2 mRNA (PMID 27392435)
- [Cisplatin co-treated with jinfukang] results in decreased expression of DCDC2 mRNA (PMID 27392435)
- [Cisplatin co-treated with jinfukang] results in decreased expression of DCLK2 mRNA (PMID 27392435)
- [Cisplatin co-treated with jinfukang] results in decreased expression of DCP1A mRNA (PMID 27392435)
- [Cisplatin co-treated with jinfukang] results in increased expression of DCST1-AS1 mRNA (PMID 27392435)
- [Cisplatin co-treated with jinfukang] results in increased expression of DCXR mRNA (PMID 27392435)
- [Cisplatin co-treated with jinfukang] results in decreased expression of DDAH1 mRNA (PMID 27392435)
- [Cisplatin co-treated with jinfukang] results in decreased expression of DDAH2 mRNA (PMID 27392435)
- [Cisplatin co-treated with jinfukang] results in increased expression of DDR1 mRNA (PMID 27392435)
- [Cisplatin co-treated with jinfukang] results in decreased expression of DDR2 mRNA (PMID 27392435)
- [Cisplatin co-treated with jinfukang] results in increased expression of DDTL mRNA (PMID 27392435)
- [Cisplatin co-treated with jinfukang] results in decreased expression of DDX10 mRNA (PMID 27392435)
- [Cisplatin co-treated with jinfukang] results in increased expression of DDX11L2 mRNA (PMID 27392435)
- [Cisplatin co-treated with jinfukang] results in decreased expression of DDX18 mRNA (PMID 27392435)
- [Cisplatin co-treated with jinfukang] results in increased expression of DDX54 mRNA (PMID 27392435)
- [Cisplatin co-treated with jinfukang] results in decreased expression of DDX60 mRNA (PMID 27392435)
- [Cisplatin co-treated with jinfukang] results in decreased expression of DDX60L mRNA (PMID 27392435)
- [Cisplatin co-treated with jinfukang] results in increased expression of DECR2 mRNA (PMID 27392435)
- [Cisplatin co-treated with jinfukang] results in increased expression of DEF6 mRNA (PMID 27392435)
- [Cisplatin co-treated with jinfukang] results in increased expression of DEFB1 mRNA (PMID 27392435)
- [Cisplatin co-treated with jinfukang] results in increased expression of DENND10P1 mRNA (PMID 27392435)
- [Cisplatin co-treated with jinfukang] results in decreased expression of DENND1B mRNA (PMID 27392435)
- [Cisplatin co-treated with jinfukang] results in decreased expression of DENND2B mRNA (PMID 27392435)
- [Cisplatin co-treated with jinfukang] results in decreased expression of DENND5B mRNA (PMID 27392435)
